Organism: Homo sapiens

Regulation collected from pathway and interaction resources:
AR (Androgen receptor) regulates transcription of [this gene product] [HTRIdb; PMID 20610535]

Intercellular roles and location: intracellular

Target: RGP1
Identifier: Q92546
Protein name: RAB6A-GEF complex partner protein 2